Target: ACTMAP
Organism: Homo sapiens
Identifier: Q5BKX5
Protein name: Actin maturation protease

Regulation collected from pathway and interaction resources:
1. E2F4 (Transcription factor E2F4) regulates transcription of ACTMAP [HTRIdb; PMID 17531812]

Intercellular roles and location: intracellular